2,6,10,14-tetramethylpentadecanal (cpd34358) in ModelSEED biochemistry

formula C19H38O, charge 0, mass 282.509; SMILES CC(C)CCCC(C)CCCC(C)CCCC(C)C=O; InChIKey IZJRIIWUSIGEAJ-UHFFFAOYSA-N

Synonyms: pristanal

MetaCyc CPD-14674; ChEBI 49189

Formed in:
- 2-Hydroxyphytanoyl-CoA <=> Formyl-CoA + 2,6,10,14-tetramethylpentadecanal (rxn41783)
Consumed in:
- H2O + NAD + 2,6,10,14-tetramethylpentadecanal => NADH + 2 H+ + pristanate (rxn51843)